DDIT4L (Homo sapiens): relations recorded in Comparative Toxicogenomics Database
Gene-to-gene relations here were derived automatically, often by joining two papers through a shared chemical. They need not mean that one gene acts on the other.

DDIT4L has its expression controlled by NOG [PMID 27188386].
DDIT4L is affected by 17beta-estradiol [PMID 19484750, 32145629, 36828454]; 2,2',5,5'-tetrachlorobiphenyl [PMID 36804509]; BKM120 [PMID 36139627]; N(alpha)-methyl-L-tryptophan [PMID 31054353]; S-(1,2-dichlorovinyl)-L-cysteine [PMID 35811015]; aflatoxin B1 [PMID 27153756]; all-trans-retinoic acid [PMID 21934132, 23830798]; benzo[a]pyrene [PMID 27901495]; cadmium atom [PMID 35301059]; carbamazepine [PMID 25979313]; curcumin [PMID 17999991]; disodium selenite [PMID 18175754]; dorsomorphin [PMID 27188386]; entinostat [PMID 26272509, 27188386]; lipopolysaccharide [PMID 35811015]; metformin [PMID 32589349]; methylmercury chloride [PMID 28001369]; mono(2-ethylhexyl) phthalate [PMID 36695872]; nickel atom [PMID 24768652, 25583101]; p-chloromercuribenzoic acid [PMID 26272509, 27188386]; phenylmercury acetate [PMID 26272509, 27188386]; pioglitazone [PMID 32589349]; silicon dioxide [PMID 23806026, 25895662]; sotorasib [PMID 36139627]; sunitinib [PMID 31533062].
DDIT4L is affected by trametinib [PMID 36139627]; trichostatin A [PMID 24935251, 26272509, 27188386]; triclosan [PMID 30510588]; valproic acid [PMID 19101580, 23179753, 26272509, 27188386, 28001369, 29154799]; zearalenone [PMID 36828454]; zoledronic acid [PMID 24714768].